Pathway figure: AUTS2-Rac signaling pathways in neuronal migration and neuritogenesis
Paper: Neuronal Migration and AUTS2 Syndrome. Kei Hori, et al. Brain Sci. 2017 May;7(5):54. PMC5447936, F2
Automatic matches of the figure's words to Homo sapiens gene names (unchecked): AUTS2, ELMO2, CP, RAC1

Caption: AUTS2-Rac signaling pathways in neuronal migration and neuritogenesis. (A) At the developing cerebral cortex, AUTS2 acts as an upstream factor for the P-Rex1-Rac1 signaling pathway to control the neuronal migration regulating the cytoskeletal rearrangements; (B) After completion of migration, AUTS2 activates Rac1 via the Elmo2/Dock180 complex and promotes the neurite extensions of cortical neurons. CP: cortical plate, IZ: intermediate zone, JNK: c-Jun N-terminal kinase, MTs: microtubules, VZ/SVZ: ventricular/subventricular zone.
